The proposed biosynthetic pathway of pyranonigrin A
Identification of the Pyranonigrin A Biosynthetic Gene Cluster by Genome Mining in Penicillium thymicola IBT 5891. Man-Cheng Tang, et al. AIChE J. 2018 Dec;64(12):4182-4186. PMC6777573, F4
